A compound

[Properties]
* Formula: C27H31O15
* Exact mass: 595.1663
* Mol weight: 595.52

[Reactions]
* 1-O-Vanilloyl-beta-D-glucose + Pelargonidin 3-O-glucoside <=> Vanillate + this compound (R10296, EC 2.4.1.300)

[Pathways]
* Anthocyanin biosynthesis (map00942)

[Classification]
* Lipids > PK  Polyketides > PK12 Flavonoids > PK1201 Anthocyanidins
* Dietary phytochemicals [br08012.html] > Flavonoids

This compound is Pelargonidin 3,7-di-O-beta-D-glucoside.
KEGG compound C20495

[Cross-references]
* PubChem: 172232244
* LIPIDMAPS: LMPK12010070
